Candidate Homo sapiens genes, from OCR of the figure and alias matching: ATF4, MAK, BAX, CASP1, CASP2, CASP8, CASP9, CASP14, CASP12, CASP3, CASP4, CASP5, CASP6, CASP7, CASP10

Caption: Generation of free radical in the burned tissue produces oxidative stress. Triggering of release of pro-inflammatory cytokines leads to infiltration by immune cells. The transcription ATF4 is activated leading to an apoptotic cascade mediated via the mitochondrial pathway. Abbreviations: ATF4 – activating transcription factor 4; P38/MAPK – p38/mitogen activated protein kinase; Bcl-2 – B-cell lymphoma 2; Bax – Bcl-2-associated X protein.
Paper: Novel pharmacotherapy for burn wounds: what are the advancements. Michael R. Hamblin. Expert Opin Pharmacother. ;20(3):305-321. PMC6364296, F3
Pathway figure: Signaling pathways resulting in burn wound progression
